# Cd209c
Organism: Mus musculus
Protein name: CD209 antigen-like protein C

Ligands in cell-cell communication lists:
1. Ceacam1 (Cell adhesion molecule CEACAM1): listed by CellChatDB v2; CEACAM signalling; cell-cell contact; PMID 16282604, 16246332
2. Ceacam2 (Cell adhesion molecule CEACAM2): listed by CellChatDB v2; CEACAM signalling; cell-cell contact; PMID 16282604, 16246332